Organism: Homo sapiens
Source: UniProt family, family

Members (4):
- SPSB1, SPSB2, SPSB3, SPSB4

Category: SPSB